Differential activity of BRAFi/MEKi in BRAF V600E HCL versus RAS mutant pre-malignant lymphoid cells
Targeting the Mutational Landscape of Bystander Cells: Drug-Promoted Blood Cancer From High-Prevalence Pre-neoplasias in Patients on BRAF Inhibitors. Donjete Simnica, et al. Front Oncol. 2020;10:540030. PMC7517330, F2

Schematic overview of differential activity of BRAFi/MEKi in BRAF V600E HCL versus RAS mutant pre-malignant lymphoid cells. (A) At steady state, mutant BRAF signals RTK/RAS independently and thereby drives tumor growth of HCL. (B) Upon BRAF and MEK inhibition, the activity of the MAPK pathway is strongly compromised in the HCL context, however, leading to paradoxical activation of the MAPK pathway in the BRAF wildtype, RAS mutant lymphoid clone. RTK, receptor tyrosine kinase.

Text mining of the figure suggests these Homo sapiens genes: HRAS, KRAS, NRAS, BRAF, RAF1, MAP2K1, MAP2K2, MAPK3, MAPK1
